DPY19L4 (Homo sapiens): relations recorded in Comparative Toxicogenomics Database
Gene-to-gene relations here were derived automatically, often by joining two papers through a shared chemical. They need not mean that one gene acts on the other.

DPY19L4 has its expression controlled by NOG [PMID 27188386].
DPY19L4 has its state changed by AQP7 [PMID 11972053, 32406909]; AQP9 [PMID 11972053, 19341753, 32406909]; AS3MT [PMID 28537708, 32406909]; CTSL [PMID 23968587, 32406909]; GSTO1 [PMID 16930657, 32406909]; PNP [PMID 12928150, 19248796, 32406909]; SLCO1B1 [PMID 16479312, 32406909].
DPY19L4 is affected by (+)-catechin [PMID 24763279]; CGP 52608 [PMID 28238834]; N(alpha)-methyl-L-tryptophan [PMID 31054353]; aristolochic acid A [PMID 33212167]; arsenite(3-) [PMID 32406909]; bisphenol A [PMID 25181051, 31601247, 33670352, 34947998]; bortezomib [PMID 20977926]; butanal [PMID 26079696]; cadmium atom [PMID 35301059]; dorsomorphin [PMID 27188386]; lead(0) [PMID 19921347]; methyl methanesulfonate [PMID 23649840]; methylmercury chloride [PMID 23179753]; sunitinib [PMID 31533062]; valproic acid [PMID 23179753, 26272509, 27188386, 28001369].
DPY19L4 is in a complex with G3BP1; RORA.